Data on one enzyme class from the literature (BRENDA)
Reaction: (3S)-2,3-epoxy-2,3-dihydrosqualene = glutinol

Wang, Z.; Yeats, T.; Han, H.; Jetter, R. Cloning and characterization of oxidosqualene cyclases from Kalanchoe daigremontiana: enzymes catalyzing up to 10 rearrangement steps yielding friedelin and other triterpenoids (2010), J. Biol. Chem., 285, 29703-29712.
Organisms: Kalanchoe daigremontiana
Substrates and products: (3S)-2,3-epoxy-2,3-dihydrosqualene -> glutinol (product: main product is glutinol with 66% yield, minor products are friedelin (14%), beta-amyrin (11%), and taraxerol (8%))
Source tissue: epidermis (the enzyme is expressed only in the epidermis layers lining the upper and lower surfaces of the leaf blade); leaf
Cloning: expressed in Saccharomyces cerevisiae

Enzyme: EC 5.4.99.49: glutinol synthase.
Class: Isomerases > Intramolecular transferases > Transferring other groups
Synonyms: GLS
MetaCyc pathways: pentacyclic triterpene biosynthesis
Wang 2010, Protein: E2IUA7
Wang 2010, Names used: GLS